sax-7
Organism: Caenorhabditis elegans

Ligands in cell-cell communication lists:
kal-1: listed by Armingol 2022; Cell migration; secreted; Anosmin to CAMs; literature supported